Targeted and Off-Target (Bystander and Abscopal) Effects of Radiation Therapy: Redox Mechanisms and Risk/Benefit Analysis
Targeted and Off-Target (Bystander and Abscopal) Effects of Radiation Therapy: Redox Mechanisms and Risk/Benefit Analysis. Jean-Pierre Pouget, et al. Antioxid Redox Signal. 2018 Nov 20;29(15):1447-1487. PMC6199630, FIG. 15.

Complex DNA damage leads to immune signaling. (A) Repair of a clustered damaged DNA site: a challenging task. On induction by ionizing radiation of complex DNA damage, such as a DSB and two oxidative DNA lesions (a damaged base, red star, and an apurinic/apyrimidinic, AP, site), at least two DNA repair pathways and several DNA repair proteins will be activated. For the base damage, BER is the main repair pathway, while for the DSB, only NHEJ will be considered here for simplicity. In all cases, the most basic proteins and enzymes are described. For short-patch BER, a DNA glycosylase will recognize and remove the damaged base and the repair should be completed by the concerted activity of AP endonuclease 1 (APE1), a DNA polymerase, and ligase III to seal the broken ends. In the nearby DSB area (a few bp apart), the Ku heterodimer (Ku70/80) initiates NHEJ by binding to the free DNA ends and engaging other NHEJ factors, such as DNA-PK, XRCC4, and DNA ligase IV, to the DSB site. DNA-PK becomes activated on DNA binding and then phosphorylates a number of substrates, including p53, Ku, and the DNA ligase IV cofactor XRCC4. Phosphorylation of these factors is believed to further facilitate DSB processing. For ligation, the ends must be partially processed by the nucleases Artemis, MRE11/RAD50/NBS1 complex, and FEN-1. Moreover, as shown by advanced fluorescence microscopy, the formation of each DSB is rapidly accompanied by phosphorylation of thousands of histone H2AX molecules (γH2AX). The MRN complex functions as a sensor of DNA ends and activates the ATM kinase that phosphorylates CHK2, p53, and H2AX in flanking chromosomal regions. (B). Systemic effects. Processing of clustered DNA damage can lead to unrepaired and persistent DNA damage that can cause cell senescence or cell death (i.e., apoptosis). This can trigger the extracellular release of different “danger” signals or damage-associated molecular patterns (DAMPs: ATP, short DNAs/RNAs, ROS, heat shock proteins [HSPs], high-mobility group box [HMGB]-1, S100 proteins, and others). DAMPs activate different PRRs, such as TLRs and the formation of inflammasomes, a process that leads usually to inflammation and immune-related pathologies. Interestingly, recent evidence (see section IV.B.1) suggests a direct interaction between different PRRs and DNA repair proteins. Cell damage or death can also lead to the release of several cytokines and chemokines that can regulate immune responses. PRR activation usually results in NF-κB-mediated release of various proinflammatory cytokines, such as IFNs, IL-1, IL-6, IL-8, VEGF, EGFR, and TNFα. The activation of APCs, for instance, dendritic cells and macrophages, will induce primarily the innate immune response (activation of T cells) and most rarely the adaptive immune response (mediated by B cells). In all cases, the constant triggering of the immune system might generate many detrimental systemic effects for the organism. Positive immunomodulation is usually mediated by the action of regulatory (suppressor) T cells (i.e., Treg cells), suppressor macrophages, and immunosuppressive cytokines to maintain overall tissue homeostasis. APCs, antigen-presenting cells; BER, base excision repair; DNA-PK, DNA-dependent protein kinase; EGFR, epidermal growth factor receptor; PRRs, pattern recognition receptors; Treg cells, regulatory T cells; TLRs, Toll-like receptors. To see this illustration in color, the reader is referred to the web version of this article at www.liebertpub.com/ars

Candidate Homo sapiens genes, from OCR of the figure and alias matching: APCS, ATM, H2AX, FEN1, EGFR, XRCC4
